Reaction: (3R)-3-Hydroxytetradecanoyl-[acyl-carrier protein] = Trans-Tetradec-2-enoyl-[acyl-carrier protein] + H2O
Not balanced or not checked.
Compounds:
- (3R)-3-Hydroxytetradecanoyl-[acyl-carrier protein] (MNXM728567; keggC:C04688), C14H27O2S*, charge 0, SMILES [*]SC(=O)C[C@H](O)CCCCCCCCCCC
- Trans-Tetradec-2-enoyl-[acyl-carrier protein] (MNXM728721; biggM:tmrs2eACP), C25H45N2O8PS*, charge -1, SMILES [*]OP(=O)([O-])OCC(C)(C)C(O)C(=O)NCCC(=O)NCCSC(=O)C=CCCCCCCCCCCC
- H2O (WATER; mnx:WATER), H2O, charge 0, SMILES [H]O[H]

The same reaction in each source database:
- BiGG: H2O H2O + Trans-Tetradec-2-enoyl-[acyl-carrier protein] = (R)-3-Hydroxytetradecanoyl-[acyl-carrier protein]

Names: 3-hydroxyacyl-[acyl-carrier-protein] dehydratase (n-C14:0); 3-hydroxyacyl-[acyl-carrier-protein] dehydratase (C14:1(2E) forming)(mitochondrial); fatty-acid synthase system; fatty-acyl-CoA synthase system; 3-hydroxyacyl-[acyl-carrier-protein] dehydratase
EC numbers: 2.3.1.-; 2.3.1.85 (fatty-acid synthase system); 2.3.1.86 (fatty-acyl-CoA synthase system); 4.2.1.59 (3-hydroxyacyl-[acyl-carrier-protein] dehydratase); 4.2.1.61 (Transferred entry: 4.2.1.59)
Source identifiers: BiGG 3HAD140, BiGG 3HAD140_1, BiGG 3HAD141_m
MetaNetX MNXR152623
